L-arginine biosynthesis in Heliobacterium modesticaldum (strain ATCC 51547 / Ice1)

Class: Amino-acid biosynthesis

Regulator: Arginine repressor, gene argR (Helmi_04650), UniProt B0TEK0
  Location: Cytoplasm
  Function: Regulates arginine biosynthesis genes.

Sub-pathway: N(2)-acetyl-L-ornithine from L-glutamate
Step 2 of 4: Acetylglutamate kinase, gene argB (Helmi_13820), UniProt B0TCA8, EC 2.7.2.8
  N-acetyl-L-glutamate + ATP = N-acetyl-L-glutamyl 5-phosphate + ADP [RHEA:14629]
  Location: Cytoplasm
  Function: Catalyzes the ATP-dependent phosphorylation of N-acetyl-L-glutamate.
  Evidence for the pathway: by sequence model
Step 3 of 4: N-acetyl-gamma-glutamyl-phosphate reductase, gene argC (Helmi_13800), UniProt B0TCA6, EC 1.2.1.38
  N-acetyl-L-glutamate 5-semialdehyde + phosphate + NADP(+) = N-acetyl-L-glutamyl 5-phosphate + NADPH + H(+) [RHEA:21588]
  Location: Cytoplasm
  Evidence for the pathway: by sequence model
